Organism: Homo sapiens
Assembly: Homodimer

Components:
FAD(3-) (CHEBI:57692)
TXNRD3 (Thioredoxin reductase 3, UniProt Q86VQ6), 2 copies

EC: 1.8.1.9
Rhea reactions: RHEA:20345
Evidence: biological system reconstruction evidence based on paralogy evidence used in manual assertion (ECO:0005546)
References: PMID 35753352

Complex: Spermatid-associated thioredoxin reductase 3 complex
Complex Portal accession: CPX-26639
Also called: Selenoprotein complex; GRIM12 complex; KDRF complex

Flavoprotein complex which reduces thioredoxin/TXN (P10599) to its dithiol-containing form. The complex is involved in the regulation of cellular redox reactions, growth and differentiation. Essential for maintaining thiol redox homeostasis to protect sperm from radical oxygen species (ROS) which are particularly susceptible during critical phases of sperm development. Binding to NADPH, results in the transportation of electrons from NADPH via FAD to the disulfide region in the N-terminal active site, and from there onwards to the C-terminal redox center of the adjacent subunit, where substrate reduction occurs. Largely restricted to the testis, TXNRD3 is thought to be involved in the process of sperm maturation.

Properties: Complex formed upon TXNRD3 monomers binding in a head-to-tail manner. The catalytic selenocysteine residue (SeCys) is located in the C-terminal FAD domain. The redox center is located on a solvent-exposed flexible arm which is reactive towards electrophilic inhibitors.

Gene Ontology: spermatogenesis (GO:0007283); thioredoxin-disulfide reductase (NADPH) activity (GO:0004791); thioredoxin-disulfide reductase complex (GO:1902515); cell redox homeostasis (GO:0045454)